The Tapasin (Tapasin) Family (TC 8.A.196)

Transporter Classification Database family. Class 8: Accessory Factors Involved in Transport; subclass 8.A: Auxiliary transport proteins. 5 transport systems.

8.A.196.1.1  Tapasin chaparone, isoform 1 precursor, of 448 aas and 2 TMSs, one N-terminal and one C-terminal. It is involved in the association of MHC class I with the transporter associated with antigen processing (TAP, TC# 3.A.1.209.1) and in the assembly of MHC class I with peptide (peptide loading). Tapasin is required for efficient peptide binding to the transporter associated with antigen processing, TAP (Li et al. 2000). TAP and the MHC I-specific chaperone, tapasin, are essential for the assembly of the peptide-loading complex (PLC) and for efficient MHC I antigen presentation (Blees et al. 2015). Tapasin forms an inter-subunit salt bridge with TAP1-TAP2 and thus, may interact directly with TAP (Blees et al. 2015).
Example: Tapasin of Homo sapiens
Substrates: peptide
Protein: TAPBP (O15533) - Tapasin - Homo sapiens (Human)
Structures: 3F8U, 6ENY

8.A.196.1.2  Tapasin-related protein, TAPBPL, of 468 aas and 2 TMSs, N- and C-terminal. It is a component of the antigen processing and presentation pathway, which binds to MHC class I coupled with beta2-microglobulin/B2M. Association between TAPBPR and MHC class I occurs in the absence of a functional peptide-loading complex (PLC).
Example: TAPBL of Homo sapiens
Substrates: peptide
Protein: TAPBPL (Q9BX59) - Tapasin-related protein - Homo sapiens (Human) - 1 TMS - Cell membrane / Single-pass type I membrane protein

8.A.196.1.3  Tapasin-related protein-like, TRL, isoform X1 of 476 aas and 2 TMSs, N- and C-terminal.
Example: TRL-X1 of Apteryx rowi (Okarito brown kiwi)
Protein: XP_025926005.1 - tapasin-related protein-like isoform X1 - Apteryx rowi - 3 TMS

8.A.196.1.4  Ribosome-binding protein 1-like isoform X14 of 670 aas and 1 (possibly 2) TMS(s) at about residue 240.
Example: Ribosome-binding protein of Chiloscyllium plagiosum (whitespotted bambooshark)
Protein: XP_043561697.1 - ribosome-binding protein 1-like isoform X14 - Chiloscyllium plagiosum - 1 TMS

8.A.196.1.5  Uncharacterized protein of 870 aas and 2 TMSs, one N-terminal, and one at ~ residue 270.
Example: UP of Xenopus tropicalis (tropical clawed frog)
Protein: XP_031756194.1 - uncharacterized protein LOC101730465 - Xenopus tropicalis - 3 TMS